p53 pathway by glucose deprivation

Organism: multiple species (generic pathway)
Source: PANTHER Pathway P04397

Outcomes:
- Translation: activators (+): S6K {active}
- p53 pathway: activators (+): p53 {active}

No pathway definition

Steps (the source gives no order; links and order are inferred where one step's product is used by another), forming a cycle whose starting point here is arbitrary:

1. Dissociation
Inputs: Complex (AMP/AMPK)
Outputs: AMP + AMPK
Where:
  Complex (AMP/AMPK) = complex of AMP, AMPK
  AMPK: family of Homo sapiens PRKAB2, PRKAG1, PRKAA2, PRKAB1, PRKAA1; Bos taurus PRKAB1, PRKAG1, PRKAA1, PRKAA2; Canis lupus familiaris PRKAB2, PRKAG1; Gallus gallus PRKAA1; Macaca mulatta PRKAG1, PRKAA1, PRKAB1, PRKAA2; Monodelphis domestica PRKAA1, PRKAB1; Mus musculus Prkab2, Prkag1, Prkaa2, Prkaa1, Prkab1; Ornithorhynchus anatinus PRKAA1; Pan troglodytes PRKAG1, PRKAB1, PRKAA2, PRKAA1, PRKAB2; Rattus norvegicus Prkaa2, Prkab1, Prkaa1, Prkag1, Prkab2; Xenopus tropicalis prkaa1
Followed by: step 2, step 4

2. Heterodimer association
Inputs: ATP + AMPK
Outputs: Complex (AMPK/ATP)
Where:
  Complex (AMPK/ATP) = complex of AMPK, ATP
Followed by: step 3

3. Dissociation
Inputs: Complex (AMPK/ATP)
Outputs: ATP + AMPK
Activators (+): Low glucose
Followed by: step 2, step 4

4. Heterodimer association
Inputs: AMP + AMPK
Outputs: Complex (AMP/AMPK)
Followed by: step 1, step 5

5. State transition
Inputs: Complex (AMP/AMPK)
Outputs: AMPK {active}
Catalysed by: LKB1 {active}
Where:
  LKB1: family of Homo sapiens STK11; Macaca mulatta STK11; Mus musculus Stk11; Pan troglodytes STK11; Rattus norvegicus Stk11; Xenopus tropicalis stk11
Followed by: step 10, step 17

6. State transition
Inputs: mTOR
Outputs: mTOR {active}
Catalysed by: Complex (Rheb/GTP) {active}
Where:
  mTOR: family of Drosophila melanogaster mTor
  Complex (Rheb/GTP) {active} = complex of GTP, Rheb
  Rheb: family of Homo sapiens RHEB; Bos taurus RHEB; Drosophila melanogaster Rheb; Mus musculus Rheb
Followed by: step 7, step 13, step 12

7. Unknown transition
Inputs: alpha4
Outputs: alpha4 {active}
Catalysed by: mTOR {active}
Where:
  alpha4: family of Homo sapiens IGBP1; Mus musculus Igbp1
Followed by: step 8

8. Heterodimer association
Inputs: PP2A-C + alpha4 {active}
Outputs: Complex (alpha4/PP2A-C)
Where:
  PP2A-C: family of Homo sapiens PPP2CB, PPP2CA; Anopheles gambiae 1279592; Aspergillus nidulans FGSC A4 pphA; Bos taurus PPP2CA, PPP2CB; Branchiostoma floridae LOC118411223; Caenorhabditis briggsae A0AAE9D6D9; Caenorhabditis elegans let-92; Canis lupus familiaris PPP2CB; Danio rerio ppp2caa, ppp2cb, ppp2cab; Dictyostelium discoideum pho2a; Dictyostelium purpureum DICPUDRAFT_91511; Drosophila melanogaster mts; Gallus gallus PPP2CA; Ixodes scapularis mts; Macaca mulatta PPP2CA, PPP2CB; Monodelphis domestica PPP2CA, PPP2CB; Mus musculus Ppp2ca, Ppp2cb; Nematostella vectensis NEMVEDRAFT_v1g195622; Neurospora crassa OR74A pph-1; Pan troglodytes H2QRH7; Rattus norvegicus Ppp2cb, Ppp2ca; Strongylocentrotus purpuratus LOC580852; Trichoplax adhaerens TRIADDRAFT_63380
  Complex (alpha4/PP2A-C) = complex of alpha4 {active}, PP2A-C {active}
Followed by: step 9

9. State transition
Inputs: p53 {active}
Outputs: p53
Catalysed by: Complex (alpha4/PP2A-C)
Where:
  p53: family of Homo sapiens TP73, TP53, TP63; Bos taurus TP73, TP53, TP63; Canis lupus familiaris TP53, TP63; Danio rerio tp73, tp53; Gallus gallus TP63; Macaca mulatta TP63, TP73, TP53; Mus musculus Trp53, Trp73, Trp63; Ornithorhynchus anatinus TP63; Pan troglodytes TP53, TP63; Rattus norvegicus Tp63, Tp53, Tp73
Followed by: step 10

10. State transition
Inputs: p53
Outputs: p53 {active}
Catalysed by: AMPK {active}
Followed by: step 11, step 9, p53 pathway

11. Transcription
Product: TSC2 (RNA)
Template: TSC2 (DNA)
Activators (+): p53 {active}
Where:
  TSC2 (DNA): genes of PANTHER subfamilies PTHR10063:SF0
Followed by: step 16

12. State transition
Inputs: S6K
Outputs: S6K {active}
Catalysed by: mTOR {active}
Where:
  S6K: family of Homo sapiens RPS6KB2, RPS6KB1; Bos taurus RPS6KB1, RPS6KB2; Canis lupus familiaris RPS6KB2, RPS6KB1; Danio rerio rps6kb1b; Drosophila melanogaster S6k; Gallus gallus RPS6KB1; Macaca mulatta RPS6KB2, RPS6KB1; Monodelphis domestica F7BTW0; Mus musculus Rps6kb2, Rps6kb1; Ornithorhynchus anatinus RPS6KB1; Pan troglodytes RPS6KB1, RPS6KB2; Rattus norvegicus Rps6kb1, Rps6kb2
Followed by: Translation

13. State transition
Inputs: 4E-BP1 {active}
Outputs: 4E-BP1
Catalysed by: mTOR {active}
Where:
  4E-BP1: family of Homo sapiens EIF4EBP1; Bos taurus EIF4EBP1; Canis lupus familiaris EIF4EBP1; Mus musculus Eif4ebp1; Pan troglodytes EIF4EBP1; Rattus norvegicus Eif4ebp1

14. Known transition omitted
Inputs: Insulin signaling pathway
Outputs: Akt
Where:
  Akt: family of Homo sapiens AKT2, AKT3, AKT1; Anopheles gambiae 1269396; Bos taurus AKT2, AKT1, AKT3; Caenorhabditis elegans akt-1; Canis lupus familiaris AKT3; Danio rerio akt3b, akt2; Drosophila melanogaster Akt; Gallus gallus AKT1; Macaca mulatta AKT3, AKT1; Monodelphis domestica AKT3, AKT1; Mus musculus Akt2, Akt1, Akt3; Pan troglodytes AKT2, AKT3; Rattus norvegicus Akt2, Akt1
Followed by: step 15

15. Dissociation
Inputs: Complex (TSC2/TSC1)
Outputs: TSC2 {active} + TSC1
Catalysed by: Akt
Where:
  Complex (TSC2/TSC1) = complex of TSC1, TSC2 {active}
  TSC1: family of Homo sapiens TSC1; Macaca mulatta TSC1; Mus musculus Tsc1; Pan troglodytes TSC1; Rattus norvegicus Tsc1
  TSC2: family of Homo sapiens TSC2; Bos taurus TSC2; Canis lupus familiaris TSC2; Macaca mulatta TSC2; Mus musculus Tsc2; Pan troglodytes TSC2; Rattus norvegicus Tsc2
Followed by: step 16, step 18

16. State transition
Inputs: TSC2 {active}
Outputs: TSC2
Activators (+): TSC2 (RNA)
Followed by: step 17

17. State transition
Inputs: TSC2
Outputs: TSC2 {active}
Catalysed by: AMPK {active}
Followed by: step 16, step 18

18. Heterodimer association
Inputs: TSC2 {active} + TSC1
Outputs: Complex (TSC2/TSC1)
Followed by: step 19, step 15

19. State transition
Inputs: Complex (Rheb/GTP) {active}
Outputs: Pi + Complex (Rheb/GDP)
Catalysed by: Complex (TSC2/TSC1)
Where:
  Complex (Rheb/GDP) = complex of GDP, Rheb

Participating genes (21): AKT1, AKT2, AKT3, EIF4EBP1, IGBP1, PPP2CA, PPP2CB, PRKAA1, PRKAA2, PRKAB1, PRKAB2, PRKAG1, RHEB, RPS6KB1, RPS6KB2, STK11, TP53, TP63, TP73, TSC1, TSC2